Pathway figure: Promoter Methylation of Tumor Suppressors in Thyroid Carcinoma: A Systematic Review
Paper: Promoter Methylation of Tumor Suppressors in Thyroid Carcinoma: A Systematic Review. Sara Sheikholeslami, et al. Iran J Public Health. 2021 Dec;50(12):2461-2472. PMC9577160, F2
Automatic matches of the figure's words to Homo sapiens gene names (unchecked): TIMP3, PTEN, CDK4, TSHR, RUNX3, SI

Caption: The effect of tumor suppressor genes during suppression of pathways involved in thyroid cancer tumorigenesis and progress (Source: The authors of this paper).SLC5A8 and TSHR inhibit the RAF/MEK/ERK pathway, involved cell cycle through cyclin D1 and angiogenesis.RASSF1 acts through three ways. First, inhibiting the RAS oncogene and consequently preventing RAF/MEK/ERK pathway, cell cycle and angiogenesis. Second, motivating pro-apoptotic kinases (MSTs) and then inducing apoptosis. Third, activating c-Jun N-terminal kinase (JNK) pathway and then stopping cell cycle through cyclin D1.RUNX3 interrupts Wnt/β-catenin signaling pathway, involved in cell proliferation and invasion. It also forms the complex with TCF4-b-catenin complex and consequently inhibiting the cyclinD1 activity. RUNX3 cooperates to activating the Transforming growth factor-β (TGF-β) pathway by induction of p21 and Bim and regulates apoptosis. RARβ forms complex with RARα and induced apoptosis and inhibit cell cycle.P16 forms complex with Cyclin-dependent kinase 4 (CDK4) and then inhibits cyclin D1, prevents cell growth and stop cell cycle.PTEN interrupts in the phosphoinositol 3-kinase (PI3K) AKT pathway through effects on common genetic alterations in this pathway, which plays an important role in tumorigenesis of thyroid cancer.DAPK1 inhibit the RAF/MEK/ERK pathway, involved cell cycle and angiogenesis through Mitogen- and stress-activated kinase 1 (MSK1). In addition,TIMP3 inhibits angiogenesis through effects on Vascular endothelial growth factor (VEGF) signaling and matrix metallopeptidase 9 (MMPs)
